MNXR198886: L-aspartate oxidase

Reaction: L-aspartate + ubiquinone-8 = Iminoaspartate + ubiquinol-8
Mass and charge balanced.
Compounds:
- L-aspartate (MNXM1364497; chebi:29991), C4H6NO4, charge -1, SMILES [NH3+][C@@H](CC(=O)[O-])C(=O)[O-]
- ubiquinone-8 (MNXM1368798; chebi:61683), C49H74O4, charge 0, SMILES COC1=C(OC)C(=O)C(C/C=C(\C)CC/C=C(\C)CC/C=C(\C)CC/C=C(\C)CC/C=C(\C)CC/C=C(\C)CC/C=C(\C)CCC=C(C)C)=C(C)C1=O
- Iminoaspartate (MNXM1370457; seedM:cpd03470), C4H4NO4, charge -1, SMILES [NH3+]C(=CC(=O)[O-])C(=O)[O-]
- ubiquinol-8 (MNXM191; chebi:61682), C49H76O4, charge 0, SMILES COC1=C(O)C(C)=C(C/C=C(\C)CC/C=C(\C)CC/C=C(\C)CC/C=C(\C)CC/C=C(\C)CC/C=C(\C)CC/C=C(\C)CCC=C(C)C)C(O)=C1OC

The same reaction in each source database:
- ModelSEED rxn08166 (L-aspartate oxidase; ASPO3): L-Aspartate + Ubiquinone-8 = Iminoaspartate + Ubiquinol-8
